Type: chemical
Organism: Homo sapiens

Targets:
- [this chemical] down-regulates the activity of HDAC1 by chemical inhibition. PMID 17868033, PMID 20139990
- [this chemical] down-regulates HDAC1 by chemical inhibition. Other
- [this chemical] down-regulates HDAC2 by chemical inhibition. Other
- [this chemical] down-regulates the activity of HDAC2 by chemical inhibition. PMID 20139990, PMID 17868033
- [this chemical] down-regulates HDAC3 by chemical inhibition. Other
- [this chemical] down-regulates the activity of HDAC3 by chemical inhibition. PMID 17868033, PMID 20139990

Regulator: N-(2-aminophenyl)-4-[[[4-(3-pyridinyl)-2-pyrimidinyl]amino]methyl]benzamide
Identifier: CHEBI:94525